Reactions and enzymes of one metabolic pathway
- methionine adenosyltransferase (EC 2.5.1.6) [Homo sapiens MAT1A, MAT2A; Mus musculus Mat1a, Mat2a; Saccharomyces cerevisiae S288C SAM1, SAM2; Escherichia coli K-12 metK; Arabidopsis thaliana SAM1, SAM2, METK3, METK4; Bacillus subtilis subsp. subtilis str. 168 metK]: ATP + L-methionine + H2O = phosphate + diphosphate + S-adenosyl-L-methionine
   note: possibly intermediate (triphosphate, see [CPD:C00536]); natural substrates
   ids: KEGG R00177; MetaCyc S-ADENMETSYN-RXN; SABIO-RK 96; BRENDA BR47590
- aminocyclopropanecarboxylate oxidase (EC 1.14.17.4) [Arabidopsis thaliana ACO1, ACO2, At1g12010, ACO4, At1g77330]: 1-aminocyclopropane-1-carboxylate + ascorbate + O2 = ethene + cyanide + dehydroascorbate + CO2 + 2 H2O
   note: natural substrates
   ids: KEGG R07214; MetaCyc ETHYL-RXN; SABIO-RK 7762; BRENDA BR47609
- 1-aminocyclopropane-1-carboxylate synthase (EC 4.4.1.14) [Arabidopsis thaliana ACS11, ACS2, ACS4, ACS5, ACS6, ACS7, ACS8, ACS9]: S-adenosyl-L-methionine = 1-aminocyclopropane-1-carboxylate + methylthioadenosine
   note: natural substrates
   ids: KEGG R00179; MetaCyc 4.4.1.14-RXN; SABIO-RK 732; BRENDA BR3440,BS368525
Gene names in square brackets are Swiss-Prot proteins with that EC number.

Pathway: ethene biosynthesis I (plants) (MetaCyc pathway; reactions matched in BKMS-react)